Ortholog: rhizoxin biosynthesis, polyketide synthase RhiE
KEGG ortholog K15678
Symbol: rhiE

[Functional classification]
* KEGG Orthology (KO) > Brite Hierarchies > Protein families: metabolism > Polyketide biosynthesis proteins
* Polyketide biosynthesis proteins > Polyketide synthase (PKS) > Modular type I PKS > trans-AT PKS > Rhizoxin hybrid PKS-NRPS

[References]
* Partida-Martinez LP and Hertweck C. A gene cluster encoding rhizoxin biosynthesis in "Burkholderia rhizoxina", the bacterial endosymbiont of the fungus Rhizopus microsporus. Chembiochem 8:41-5 (2007) doi:10.1002/cbic.200600393
* Brendel N et al. A cryptic PKS-NRPS gene locus in the plant commensal Pseudomonas fluorescens Pf-5 codes for the biosynthesis of an antimitotic rhizoxin complex. Org Biomol Chem 5:2211-3 (2007) doi:10.1039/b707762a
* Kusebauch B et al. Functionally distinct modules operate two consecutive alpha,beta-->beta,gamma double-bond shifts in the rhizoxin polyketide assembly line. Angew Chem Int Ed Engl 49:1460-4 (2010) doi:10.1002/anie.200905467
* Kusebauch B et al. Polyketide-chain branching by an enzymatic Michael addition. Angew Chem Int Ed Engl 48:5001-4 (2009) doi:10.1002/anie.200900277
